Organism: Homo sapiens
Source: UniProt family, family

Members (6):
1. IL10, IL19, IL20, IL22, IL24, IL26

Category: IL-10